Possible Homo sapiens genes, matched automatically to the figure's text: TRADD, RIPK1, TRAF2, TAB2, FADD, CASP8, RIPK3, MLKL
Possible Mus musculus genes, matched automatically to the figure's text: Tradd, Ripk1, Traf2, Tab2, Fadd, Casp8, Ripk3, Mlkl

Caption: TNFR1 signaling. The default state of TNFR1 signaling results in activation of proinflammatory pathways such as the classical NFκB pathway. If FLIP proteins and the TRAF2-cIAP1/2 complexes are limited, e.g., due to CHX treatment and/or TRAF2-cIAP1/2 depletion), the quality of TNFR1 signaling shifts to apoptosis. Not before caspase-8 activity is limited under apoptotic conditions, there is finally necroptosis induction. For more details see text.
Paper: TNFR1 and TNFR2 in the Control of the Life and Death Balance of Macrophages. Harald Wajant, et al. Front Cell Dev Biol. 2019;7:91. PMC6548990, F2
Pathway figure: TNFR1 signaling
